Organism: Homo sapiens

Regulation collected from pathway and interaction resources:
1. AR (Androgen receptor) regulates transcription of [this gene product] [HTRIdb; PMID 20610535]
2. FOXP3 (Forkhead box protein P3) regulates transcription of [this gene product] [HTRIdb; PMID 20554955]
3. hsa-miR-140 targets the mRNA of [this gene product] [miRTarBase; PMID 24971538, 26175215]
4. hsa-miR-1-3p targets the mRNA of [this gene product] [miRecords; PMID 15685193]

Intercellular roles and location: intracellular, ion channel, receptor, transmembrane, transporter

Target: MMD
Identifier: Q15546
Protein name: Monocyte to macrophage differentiation factor